dl (dorsal) (part 3 of 3)
Drosophila melanogaster, DroID transcription factor to gene interactions

Targets from modENCODE-24-JAN-11, continued:
mus81, sba, Lamtor1, Ski6, Ggamma30A, Ucp4C, MED4, CG5390, FBgn0053092, CG10194, Noc2, smid, CG1737, CG5068, E23, Tmf, tho2, CG10418, Unc-115a, CG31548, TFAM, nanos, CG15676, CG32266, TfIIA-S,
fliI, tef, CG2017, hd, ppk5, mRpS31, CG30403, CG1750, Ube4B, CG7668, tum, CG9945, Wdr62, Phax, E(spl)m3-HLH, ncm, mus304, Tes, CG11398, Dus3, Arf4, PolG2, kmr, Ubc2, mspo,
prd1, HLH4C, EbpIII, MED22, unc-119, Syx7, rgr, GAA1, SmD3, CG12236, lbe, RpL41, Galphas, G6P, CG6621, Rrp6, CG5087, CG8441, CG9849, Mst36Fa, ttm50, HERC2, lbk, CG12769, CG11498,
kz, dally, CG15239, CG1824, CG31368, CG8097, galla-1, CG14907, MESR3, htk, dbr, CG1965, CtsB, Mfe2, pad, CG14757, Hsp60A, Ocho, Arms, prim, XRCC1, Leash, U4-U6-60K, CG7945, Hsf,
RhoGEF2, rols, CR33797, CG7806, Pak, Upf1, E2f2, kuk, emb, CG3402, Glg1, CG9986, Pmvk, CG12531, spi, drd, AdamTS-B, RfC4, form3, levy, CG15237, GstO2, Hrb98DE, Aptx, CG2656,
caup, CG3862, CG32085, Smyd5, CG8298, ksh, Gk2, CG14005, Atg6, hyx, Sas-6, Hmgcr, Rnp4F, wdn, Spt-I, Pino, CG16753, mei-218, DCP2, CG7044, CG8929, CG3294, CG11857, Lamtor2, mRpL51,
noc, Cyfip, Prx3, rept, Asap, CG1317, CG17985, p47, Polr3H, Ctr1A, CR30409, heca, CG17982, Dscam1, CG11164, P5CDh1, CG13218, CG9705, Coq7, CG6923, Kul, Acat2, lncRNA:CR32582, CG31855, CoRest,
Map205, elB, spo, RpL7, CG3556, FBgn0019948, CG10962, Zif, srw, Meltrin, CG4080, Wbp2, Rpt3R, dgt1, PTPMT1, CG3777, CG15059, Rnb, CG11699, ap, aPKC, CG7600, mRpL55, CG7810, crc,
CG4210, Rtf1, CG8160, Gfat2, CG30122, CG30394, Pcyt1, CG9837, CG8119, Ercc1, CG14657, CG9004, Trmt6, CG9117, CG12213, emei, scat, Got2, FBgn0033059, Ance, CG11808, Sgt1, Ssrp, Klp31E, Hph,
Surf1, spn-F, ND-B12, E2f1, CG14785, tth, Ptp36E, CG4645, CG17636, SP2353, Pex6, CG14662, Cnx14D, Pomp, CG7737, GlyRS, LamC, Rtnl2, Tsp97E, gNacalpha, Isha, mask, nAChRbeta3, PRL-1, CheA84a,
Ns4, SP1173, pic, Socs44A, mRpS16, mkg-p, Hip14, Yod1, CG5245, CG13097, CG42239, Sec6, Arl1, Dh44, Gli, CG3085, CG6398, mRpL52, LPCAT, PEK, CG31635, Pur-alpha, Bug22, CG14879, CG33986,
CG6225, Mtpalpha, GAPcenA, CG5535, Wdr33, FBgn0038035, CG6015, cid, Mpc1, SamDC, Opbp, E(Pc), CG6674, CG13631, FBgn0036615, retn, CG2926, jp, TM9SF2, arx, mri, Abcd1, slou, msk, Fur2,
Samtor, alpha-Man-IIa, dlt, mus312, Diedel, CG11030, nrv1, CG9427, CG7997, Mo25, CG2082, CG5515, tgy, spag, Dgkepsilon, CG11454, eIF3g1, Polr1D, CG8673, slp1, CNBP, Cubn2, CG30414, baz, CG16865,
Zip88E, CG15211, Itgbn, Tgi, Acox3, Bet3, Nedd8, Cks85A, CG5937, Ipp, CG3634, Creld, CG1116, Chchd3, lin-28, Taf9, mRpL49, Pisd, CG30065, CCT5, CG5674, Rho1, chn, CG34266, CG5104,
Nle, CG15725, su(sable), lncRNA:CR9162, CG2698, Not1, Dbx, CRMP, asrij, mRpL37, CG11403, Fkbp39, CG33460, Rab10, CG6179, Pyroxd1, twf, Cdk5, enok, JhI-21, dbe, CG32645, Srp19, Sf3b5, sordd2,
CG6023, Tsp74F, Ser, Grip84, Tmem214, Klp59C, cni, Met, Hou, CG12862, CG3505, schlank, HINT1, cyst, Ugt317A1, RanBP3, CG6664, Ntf-2r, sgg, Nrk, CG13585, Taf12, Enoph, Mettl2, Synj,
Hs3st-A, Uros1, CG34116, CG7970, CG34435, grim, Cdc5, Mic26-27, Amt, Ldaf1, fln, yps, CG3386, CG15535, CG15533, anchor, CG7878, CG14304, CR15345, bves, CG11583, CG9663, HisT, mael, cher,
Pgant9, CG6425, ranshi, Cdk8, CG7536, CG32576, svp, CG7387, Cdep, mub, Reck, ck, CG13465, Rift, MAPk-Ak2, FBgn0036125, Rab32, Atac3, cmet, CG13994, CG11655, ND-15, ND-B18, CG12253, Socs36E,
CG31103, comm, CG31388, CG18659, Rpn5, Nipsnap, Tbc1d22, CG11109, PolrMT, CG42594, CG17717, SdhBL, Ku80, dnc, CG6650, cert, mRpL38, Rrp42, CG11362, Brms1, Cyt-c1L, Hat1, CG7376, ebd2, CycB3,
Trm1, CG30087, CG15404, chk, exd, slmb, Ptp69D, E(spl)m4-BFM, spg, Vha16-3, gdl, mRF1, CG3939, CG6481, papi, Mks1, CG30413, Trm7-34, Ogg1, CG10903, Orai, Ank, sqh, CG3225, mthl2,
IntS4, Rsf1, CG31522, Polr3D, RYBP, CG15484, COX7B, SMC3, aru, Snx16, Ssl2, Grx5, Ptx1, ND-B14.7, CG11444, osa, Lmpt, MED7, unc-13, Drice, CG7903, FIG4, Shrm, Kap-alpha1, Hmt-1,
Irbp, CG33640, halo, Blm, eIF2alpha, stumps, CG5938, nod, HLH54F, trn, Kmn1, CG32147, AP-2mu, rpr, mRpS2, mrn, CG14937, Nhe3, larp, SmF, Mct1, PolE1, Arp5, Afg3l2, CG15646,
Pli, Mys45A, Sap30, CG30338, CG5805, CG30195, GstD11, U2af38, CG12155, REG, FBgn0011241, wb, TfAP-2, Glo1, FBgn0033359, E(spl)mgamma-HLH, faf, CG4951, PGRP-LE, CycG, exex, CG4390, CG4186, Cyp310a1, CG11843,
LBR, Octalpha2R, Dlish, cin, CG17141, RpS29, Rbp9, Phb1, Cpr, CG32069, IscU, SLIRP1, Ns3, Best3, wnd, CG10265, p38b, CG5196, CG4287, ttm3, CG14036, CG32354, CG13390, cue, CG8206,
CG7231, CG3309, coil, CG8176, Drep1, CG12773, CG7218, brv3, ry, Pex3, CG14286, Ire1, twin, Ack, CG7059, Pex16, Erk7, stx, ATPsynG, Poxm, ValRS, fbl, Afti, CG14408, alt,
EloC, COX7C, CG14480, CG7627, CG8388, hydra, Targ3, Sarm, Cisd2, mtm, cnir, primo-1, CG6424, p, Meics, Mco4, CG42232, CG1103, nahoda, CG1571, fand, RpL24-like, edin, Cox11, crb,
CG10984, nolo, gb, CG9018, Tpc1, Set2, Hem, stac, Ptpmeg2, Mgat3, Tmx3, PKD, CG12121, cav, CycK, Nct, MFS15, Fs(2)Ket, Ctns, S6k, Pgk, CG4610, Coa7, CG3224, mats,
AstC, Pfdn1, CG6325, CG4806, CG30291, CG10137, CG5532, CG9030, Tfb1, Agpat1, htt, opa, CG17327, Wdfy2, PCB, CG8089, CG31999, Df31, qm, capu, CG11696, CG31220, Optix, l(2)SH0834, FBgn0033075,
Iru, CG7379, dlg1, elav, Ptp10D, Myo61F, Sfp24F, nocte, ago, FBgn0259979, Pef, phol, CG3548, FBgn0015541, CR30374, sowah, nkd, Oseg6, EMC10, CG13891, SmD2, kdn, Edc3, CYLD, CG45263,
CG31559, CG7706, CG30184, CG12929, HPS4, Nep7, Spase25, AstA-R2, MTA1-like, LSm7, Golgin245, px, kto, bab1, Doc1, mRpL32, NELF-B, FBgn0267911, ncd, RpL35A, Sgsh, CG32808, CG18731, Ada3, Alg11,
CG9512, CG9410, UBL3, CG1575, tws, CG5554, Bdbt, TP53INP, CG15650, eIF2beta, Gorab, CROT, CG12605, ZC3H3, Unc-76, DCTN1-p150, egg, Uck, Coq9, Stim, enc, Wdr37, CDK2AP1, CG42376, Pka-C1,
Dsor1, CG15208, lili, nmd, CG17272, sl, Argp, FBgn0032679, CG12984, CtsL4, hang, Golgin97, VhaPPA1-1, squ, CG9806, CG15236, CG30379, Tsen2, CG32639, msd5, CG13887, CG18368, eIF3m, prod, CG4681,
Wnt5, mRpL36, D1, Oga, Polr2M, Nup205, fd102C, Polr3C, Idh, FBgn0038639, CG18170, Map60, CG14182, CG14795, CG14641, Qsox1, CCT7, CG15111, CG34432, JMJD4, CG7639, Gagr, QIL1, Hex-A, Lk6,
CG3408, CG7988, spas, Stoml2, CG6204, CG5098, CG7728, Asx, Myo95E, AGO3, pon, tok, CG15914, CG2747, CSN4, Arf6, morgue, spd-2, CG11279, Toll-6, ena, Atg7, dpr1, CG30432, FBgn0052021,
CG32679, ND-75, SuUR, CG8833, tral, Mcm6, CG33641, eag, Tbh, CG42487, CG17574, Ptpa, subdued, CG6421, CG33981, ham, Ace, LSm1, Ubc87F, ZnT77C, vls, Tsp66E, CG8675, CG4230, EMC2B,
Vha100-2, BORCS6, Pax, Dora, piwi, Rack1, qua, sll, GluRIB, CG30431, SMC1, Prm, Abi, eIF4G1, Cfp1, Abp1, ocm, CG13373, CG14439, bard, lncRNA:CR34052, CG32767, fl(2)d, Dso1, APC10,
Syx4, term, Kaz, CG30496, BCAS2, cerv, CG7518, CG7492, KdelR, CG5854, Ppt1, CG32263, Lrpprc2, smg, CG8475, scny, CG13215, IFT57, Mgat4a, CG8152, CG12259, geminin, CG3198, CG14990, trbd,
zld, Sec24AB, eg, Non1, CG2852, HSPC300, trsn, FBgn0000054, Tpr2, FBgn0050118, CG14778, bisc, CG43367, Ets21C, CG18259, LanA, Ypel, mei-P26, ITP, ReepB, onecut, EloA, CG8209, spict, Tti1,
gammaTub23C, CG4332, CG14721, Pdk1, sei, poe, Pvr, otk2, thoc5, CG18213, sug, tub, CG12496, Ote, CG42238, Pink1, dom, CG31550, dpy, Fpps, spz3, CG8353, fw, Reph, CG10336,
pico, CG3829, Ilp4, CG12395, sqd, Hsp67Ba, borr, CG17544, peng, CG42340, CG17597, RpL4, Hr38, Tomosyn, Tom20, CG8490, Cam, sut1, Ack-like, CG4630, CG31145, Su(P), FBgn0262511, FBgn0014002, CG15628,
CG14207, mRpL43, pns, Srpk79D, PIG-C, VhaSFD, FBgn0265988, CG7601, FBgn0261613, Ac3, CG6244, CG8389, COX6B, CG8132, Spt20, CG4572, Src42A, U2af50, CG7841, SMC5, CG31121, Vps51, Dhps, Bulli, CG11342,
Hr78, CG14669, amrt, HDAC6, CG12206, aph-1, His2Av, Rpn6, Polr2A, Ankrd49, HemK2, gcl, RpLP0-like, Vps52, CG30062, Rilpl, CR14798, Def, CG3534, 14-3-3epsilon, gsb, bsk, ras, sv, Plp,
CG8289, Pif1B, dpr14, Cyp6v1, inaD, FBgn0010575, vib, CG10274, Sap47, CG12379, Snx27, Smurf, mav, Cyt-b5, CG30109, CG10600, CG9586, CG11263, Usp47, Nup75, Pop5, CG15812, CG11656, Sox102F, MED16,
CG14024, yellow-f2, tko, Vps39, Klp10A, hry, S, y, CG12290, cup, CG12084, eIF3i, CG32037, CG13775, r-l, CG14646, His4r, CG15561, ATPsyndelta, DCTN3-p24, CG7058, FBgn0261353, ifc, CG9150, CG5065,
CG14043, sano, tant, ClpP, CG40298, ab, Rpe, inaE, fan, CG9518, CheA29a, FBgn0267912, Cka, Prosbeta3, Ddx56, Tak1, cag, Poc1, Tango14, MrgBP, eIF4H1, Sry-alpha, grp, CG31643, Spn88Eb,
AnxB11, Arf1, Tsp3A, ScpX, RhoGEF64C, Ras64B, toy, ERp60, S2P, CG8993, CG6659, Zfrp8, CG13377, by, Orct2, CG5823, snu, NUCB1, psidin, Mocs2B, CG42268, CG33521, Tsp, Fcp3C, Dronc,
CSN3, crm, COX7AL2, Bro, CG14763, CG12935, CG3788, Pgm1, pasha, Tpst, Ythdf, Vajk1, Cul4, cype, mim, Seipin, caps, Rpn1, CG6415, mod(mdg4), CG11586, CG6153, HPS1, Orcokinin, Egm,
m, ver, FBgn0000497, CG5250, CG3176, Gnpnat, Nhe2, dob, rngo, Vha36-1, CG12659, Npl4, GXIVsPLA2, ND-18, TBC1D23, CG3223, CG5446, CG4972, BaraC, alpha-Cat, CG13085, dpr18, Zip89B, Amph, CG15099,
PNKP, CG42554, CG9674, pdm2, FBgn0010812, CG3337, CG7133, mRpS23, CG13760, Mkp3, Oatp74D, PrBP, CG1360, wgn, Lipt2, msd1, Atg8a, CG13326, HmgD, Sardh, gwl, CG10730, jb, CG17712, ox,
CG9636, CG13872, CG15343, Uxt, CG8026, mRpL9, CG30108, CG12868, CG7194, RfC38, pnut, pins, CalpB, CG9344, CG12341, CG2701, dan, eIF3f1, Dg, RhoL, DMAP1, car, Hyccin, tio, CG13692,
l(2)37Cb, Tre1, Atg2, CG1344, Tdc1, HDAC3, CG13751, TfIIB, CG17385, CG13365, Ptp99A, CG13005, PLCXD, NFAT, CG33722, X11Lbeta, l(2)05714, CG15629, acj6, Glut1, Actn, Arp53D, kri, Cap-H2, kek4,
CG42391, r2d2, blot, CHOp24, Tim9a, Ide, CG15126, CG14229, RpL13, CG6729, CG31219, RpL18, neo, Graf, Gmd, ctp, Mabi, ClpX, Ak2, GstD1, CG10165, CG5639, CG9921, snf, Spn55B,
CG14042, nebu, CG6180, Rhau, gukh, betaGlu, CG8892, Gmer, GlcT, zf30C, CG5188, CCT3, oxt, CG15308, Gabat, Phf7, CG9072, Kdm3, Or67b, Cad74A, Ostgamma, Xrcc2, dany, ewg, CG13192,
wls, Rac2, CG2794, Zaf1, stv, Ent2, l(2)gl, Gsc, arr, FBgn0052226, DCTN2-p50, GABA-B-R1, Act57B, Urm1, Taldo, Drsl4, amx, CG1440, dpr8, GV1, CG31106, ALiX, CG31800, CG7720, Mob4,
CG13625, C15, CG32409, CG3655, Pabp2, EMC3, CG5644, Nop17l, mxc, smo, insb, CG8545, mio, Madm, Adk2, Pcif1, Prosbeta1, CG13806, CG9386, dpr20, CG15742, CG9346, ppan, GramD1B, Jhbp6,
spin, scramb1, spz, CG17343, CG15443, CG33235, CG9727, ATPsynD, scyl, hth, Kif3C, Moe, rho-4, ctrip, Lamp1, Awh, Crz, Ref2, CG9875, CG33253, ND-20, boi, swm, H15, CG6683,
CG14232, sty, CG7556, Surf6, Csp, tou, Taf13, Vps53, Mcm10, plx, Hsl, Nup35, Mul1, l(1)G0004, MFS10, rush, alpha4GT1, CG7255, tai, CG42360, CG16700, mthl3, DIP-alpha, Pms2, Blos1,
e(r), sel, Samuel, rumi, ND-ASHI, slpr, Debcl, CG5033, Vps36, Nadk2, Srp54, ECSIT, Mhcl, net, CG5292, Gr63a, CG42671, CG7739, CG13623, CG13004, SF2, CG8195, CG11927, myd, Tapdelta,
l(1)G0289, Arl6IP1, CG34396, CG30344, CG1951, lobo, Hsp83, CG6565, l(3)neo38, Rgl, Gdi, rdgA, Coa8, HP1b, Scamp, Vps13, CG15728, RhoGDI, CG15382, X11L, Hmgs, mAChR-A, Mthfs, mrva, rtet,
Nrd1, CG33226, CG7741, Saysd1, Ctf4, Nox, CG14694, dsx-c73A, AIMP1, Nup154, mal, CG12091, CstF64, wntD, CG4133, Rrp46, NtR, upd2, CG7083, Doc3, SNRPG, CG2790, Echs1, lark, CG14194,
Syt12, wmd, IntS10, CG11693, CG3520, FBgn0037645, RtGEF, RyR, hb, rasp, Coq3, Chro, Ir48c, babo, beag, neb, so, Lnk, Gtpx, GstE12, Mettl4, Cul1, Rcd4, lva, CG7149,
amn, CG33523, az2, CG15765, eEF1delta, Grip91, mRpS18A, Paip2, Hira, CG7744, FBgn0029128, cos, CG33791, Ddrgk1, CG31810, Snx21, Srx, CG6567, 14-3-3zeta, FBgn0266421, CG4496, CG10864, Nufip, FBgn0024332, rho-7,
Plap, Pgi, CG11076, eIF4E7, otk, abd-A, nito, ND-23, Rac1, alpha-Man-Ib, CG17572, CG6000, SdhD, Larp7, fd59A, CG3216, GCC185, AIMP3, Hsp23, PolI, CG11248, NetA, lncRNA:CR30055, CG12708, vn,
Taf7, Blimp-1, Vha55, GlnRS, CG12299, Caper, CG15120, RpL22, klar, CG13148, lilli, CG4325, CG30447, CG10341, CG1902, Corp, CG5412, CG2063, CG14615, CG7458, Fdx2, Topors, CG15747, caly, Mnat9,
FBgn0030294, CG12194, CG12316, CG9641, gce, scu, mod, Scgbeta, CG11180, Rpp25, CG14683, Chd3, BuGZ, Nurf-38, CG1998, bys, pix, FBgn0053199, Proc-R, mura, SdhA, sub, ERp44, Abl, roq,
MED24, Sar1, cic, Cpr47Eg, Gyc76C, CG7747, Pfdn4, Atg3, l(1)G0469, XNP, ics, Ctu1, Snx17, yellow-e3, dwg, CG16868, CG3735, msl-3, CG3803, disp, CG5815, FBgn0261241, CG4281, dpr19, sick,
VhaAC45, Irbp18, PPP4R2r, hkb, CG17321, SAK, alphaTub84B, CG15107, CG11608, Hsp26, Sgf29, CG12420, Xe7, CG30288, eEFSec, Ddx1, Orc3, CG30380, Nprl2, Bdp1, SppL, ast, CG10492, Aps, Elba3,
Ccdc58, CG8032, rswl, JMJD6, Pgd, timeout, Mes2, CG31510, l(2)k14505, DPCoAC, dunk, Rab3GAP1, crn, CG3793, CD98hc, Fkbp59, Karybeta3, yuri, CG12104, gro, Oseg2, CG4970, Dera, CG14762, Sec71,
nesd, Septin1, Mmp2, CG13392, Inx3, FBgn0086901, CG7564, CG7656, gfzf, Sox21b, FBgn0259234, CtsF, Membrin, Tim8, Atg1, Osi3, CG12056, sotv, swa, Glos, nerfin-1, Cnb, Nup37, Sps2, CG1663,
stwl, GPHR, maf-S, mthl15, PolE4, Nup93-2, ear, CG2611, C3G, CG10347, mRpL28, mth, Nasp, Prtl99C, sloth2, FBgn0038421, ppk19, CG8112, CG10958, tbrd-2, RpL6, put, TBPH, CSN5, CG31886,
fh, CG31626, AGO2, drongo, Zn72D, CG33293, CG8516, scaf6, Gp210, CG10195, mthl14, wat, wcy, Hs3st-B, Rbf2, CG31381, Sf3a2, raptor, CG12057, CG34308, CG8042, qkr58E-1, CG14130, bun, CG42633,
CG16959, CG34138, fs(1)K10, FBgn0011571, FBgn0261593, CG31021, DENR, ZnT86D, CG4318, bs, Sox15, Mer, msl-2, CG13928, CG11596, CadN, CG10466, FBgn0028519, cpa, mib2, Lac, Bx42, RpLP1, Nhe1, Saf-B,
Neu2, Tasp1, CG13086, BEAF-32, GluClalpha, GMF, jet, Fer1HCH, Mco1, Tret1-1, CG8420, CG9815, Den1, Picot, CG18766, Ama, P5cr-2, wek, Oatp30B, CG6294, Ttc1, salm, UbcE2M, Sfxn2, RpL29,
TORIP, spri, AsnRS-m, snRNP-U1-C, CG14722, axo, CG16711, CG1578, COX8, lz, CG14752, CG5021, shi, CG9839, Prosalpha2, mRpL21, CG2021, CG34274, JIL-1, Spred, N, RhoGAP54D, E(bx), Ubi-p5E, CG10353,
RpL24, Mcm5, Sms, Cyp6a22, Ect3, Lon, Tango5, Syx18, CG9114, U2A, Twdlalpha, Tango8, daw, GckIII, LeuRS-m, Pgant35A, Hsp27, Kdm2, PIG-X, Drsl6, Ype, DIP-beta, CG14882, Atu, CG13029,
Mgstl, ThrRS, Sbat, Nf-YA, CG3847, CG3529, Sec20, mei-9, CG30466, Pi3K21B, RpS7, CG4975, CG10077, CG12945, Amun, EMC5, CG30015, mEFG1, CG15717, Grx1, CG12025, CG8677, Sam-S, Spt6, CG4452,
HDAC1, CG33096, Taf11, CG1142, D19B, CG13016, Xpc, CG7453, Ntmt, CG10628, Dek, ND-B15, CG31195, E(spl)m7-HLH, Not3, Arp6, CG42699, Noc3, Rpn7, pim, f, CG11414, SNCF, Utx, CG1896,
Pp1-87B, Sap-r, pds5, Dsp1, nudC, Pex14, Oda, bchs, Jhbp2, Mat1, CG9588, CG5455, Pat1, H, cdm, PCNA, Naa15-16, ato, Ras85D, CG14505, Als2, Pcd, CG3726, Wnt4, Myt1,
mfas, Ythdc1, CG3552, CG34140, CG5439, CG12896, GalT1, CG34179, up, ND-30, SA2, CG15014, eEF1gamma, Sr-CII, CG32163, Kebab, CG6073, CG18661, Edem1, Naprt, CAP, CG8620, alien, mid, Mipp2,
CG6885, Pgant3, CG4537, Atpalpha, cindr, dpa, nvy, Dus2, CG6928, RhoBTB, CalpA, tun, ftz, CG9302, AP-1mu, dmpd, PMCA, Rbbp5, Fpgs2, Fmr1, FBgn0005630, ATPCL, Eip78C, CPT2, danr,
PolD1, boca, Ipk2, asRNA:CR42254, Arglu1, Eglp4, MAGE, FBgn0261381, CG18810, CG4041, Myc, Deaf1, CG2812, dgrn, Ask1, Syn, Rif1, PolH, Papss, Eno, fabp, ari-2, CG17681, CCKLR-17D3, Ubr3,
alpha-Catr, TTLL4B, PDCD-5, slp2, Gnpat, Nmt, mgl, Brca2, Gs1l, oys, Dcps, Nin, slgA, CG9682, sad, SF1, ImpE3, CG42245, Fit2, Ilp6, Dci, tyf, Rad60, CG13896, CG34203,
arm, CG8834, mew, CG11141, CG3040, CG34299, rdgB, bi, Sym, LanB2, Gmppb, Polr3K, Rab11, Taf6, CG31797, POSH, CG32816, Ndf, CG4615, CycE, CG15908, SMC6, Plc21C, CG3815, Gr39a,
RpS10a, SCOT, CG11125, CG13711, Grip, Elys, CG9752, CG15916, Syx6, Acp36DE, PIG-B, heix, MME1, CG17186, Prim2, CG10616, por, lncRNA:CR32368, glo, CG31342, CG13698, l(3)psg2, Task7, Swt1, PTP-ER,
Ns1, Tace, CG8319, ph-p, PpV, ebi, tey, hrm, sim, Tmem63, FBgn0035416, Aldh-III, Cyp40, Tm1, Larp4B, Obp99a, CG18870, Elp3, Neto, Mdh1, CG10254, mbc, RpL10, CG9328, PyK,
CG11127, FBgn0003887, dgo, mas, Prx6c, mms4, CG12863, CHES-1-like, Hsp110, CG9356, Brf, Agpat2, Fbxl4, PheRS-m, CG8321, gzl, CG34150, bcn92, CG18508, Ranbp21, Psf2, Slik, CG6426, Kdm5, Ctl1,
CG16758, loqs, TyrRS, DIP1, CG16736, Psf3, Vamp7, Tom40, CG10565, Elp2, ths, CG30427, ND-B14.5B, AspRS, CG32262, Rpt1, vret, sens, CG33158, mRpL33, CG8172, shtd, Ak6, nonA-l, aralar1,
CG32022, Mitofilin, gammaCOP, rhea, Acp95EF, fzy, JTBR, TSG101, Sin3A, Lam, Ekar, CG42260, Ntf-2, Prp16, Pex10, Rpt6, CG3618, FBgn0015324, CG7367, Rubicon, tw, Nxf3, Brd8, Mlp84B, CG34221,
CG14545, CG3679, Sws1, qkr58E-2, ND-PDSW, CG5727, Diap2, Stip1, CG13305, Trissin, CG31365, CG2938, ND-42, ssx, CG5886, Mcm7, CG1532, Nup58, CG12177, CG12224, CG6833, CG9205, PolD3, CG11367, CG12912,
Cep135, armi, FucTB, bnk, Wnt2, CG10405, CG13605, CG14770, Hmbs, Uba1, RpL34b, mei-W68, CG13084, MED20, CG4382, cyp33, RnpS1, CG13716, CG5902, CG12288, eRF1, bab2, CG43347, Taf10, mbt,
CG12730, nab, CG42404, modSP, thoc6, Flo2, sstn, CG30487, Nnk, CG8066, Gen, Mid1, CG3626, CG32425, Ublcp1, Acn, Polr2B, rn, CG17625, IFT52, CG17977, Lim1, CG17065, Psa, CG12075,
Prp39, Mekk1, RpS15, CG14135, CG14817, ova, Ssu72, CG3437, CG7692, ND-ACP, CG5757, hzg, Gmap, Scsalpha2, Lerp, vri, CG4497, CG7071, mahe, CG5986, CG10512, CG17221, CG17207, Egfrap, B-H2,
Smr, hfp, Prosap, CG1523, CG4968, CAH7, snz, MsrA, Bem46, Smug, CG9132, CG31111, Gcn5, Mvb12, CG5112, Nmdmc, nxf2, velo, CG5056, CG43901, kermit, CG17786, Polr2G, Calx, CG15011,
CG14111, RpS27A, Mst85C, Obp56a, Dip-C, CG31955, soti, Pdp1, Cand1, Men-b, Dhit, CG8611, syd, CG5742, CG17598, Ravus, nompB, CG1309, Prp5, CG4553, Cap-G, eIF4E1, Mkp, CG10343, Bcs1,
trh, CG6788, Hacd2, mmy, ric8a, CG42562, CG11703, CG1463, RhoGAP16F, Tbcd, ND-51, CG14183, CG14073, GCC88, TfIIS, bru3, CG10208, wda, aay, zpg, TTLL5, CG5001, CG1265, CG9919, f-cup,
Hmt4-20, CG33155, MESR6, CG2712, CG3168, Megf8, bsh, CG8243, Jarid2, ATPsynF, CG5715, Hdc, CG17672, UbcE2H, tex, CG14418, Targ1, Vps24, CG30096, CG7332, mRpL48, CG15482, Plod, CG5592, Prosbeta2R2,
NimC3, Edem2, CG44774, Spn43Aa, sds22, nSyb, CG17734, Naa30A, Ciz1, Cks30A, CG1354, Wdr82, PsGEF, CG4199, Exo84, CG7099, ben, Ice1, nht, CG13531, waw, kra, Claspin, RpL11, Bruce,
Tpt, Dph1, CG12818, Ugt36A1, tay, l(3)neo43, CG13807, AP-1sigma, CG2201, Fbxo42, CG6962, row, tim, kek1, CG11068, Fpgs1, CG11629, fend

Targets from modENCODE-24-JAN-11,REDfly-18-JAN-11 (6):
dl, twi, sna, rho, zen, dpp
